CREB1 phosphorylation through the activation of Adenylate Cyclase

Organism: Homo sapiens
Source: Reactome R-HSA-442720; GO: chemical synaptic transmission (GO:0007268)

Parent pathway: Post NMDA receptor activation events

Ca2+ influx through activated NMDA receptors in the post synaptic neurons activates adenylate cyclase-mediated signal transduction, leading to the activation of PKA and phosphorylation and activation of CREB1 induced transcription (Masada et al. 2012, Chetkovich et al. 1991, Chetkovich and Sweatt 1993
PMID: 19244110

Steps in order:

1. Activated calmodulin binds ADCY1,ADCY8
Calmodulin (CALM1, also known as CaM), activated by binding to Ca2+ ions, forms a complex with adenylate cyclase 1 (ADCY1, also known as AC1) (Levin and Reed 1995, Masada et al. 2012) or adenylate cyclase 8 (ADCY8, also known as AC8) (Gu and Cooper 1999, Masada et al. 2012, Herbst et al. 2013), thereby activating them.
Reaction: ADCY1,ADCY8 [plasma membrane] + CALM1:4xCa2+ [cytosol] -> ADCY1,ADCY8:CALM1:4xCa2+ [plasma membrane]
Where:
  ADCY1,ADCY8 = any of ADCY8, ADCY1
  CALM1:4xCa2+ = complex of 4 Ca2+, CALM1
  ADCY1,ADCY8:CALM1:4xCa2+ = complex of ADCY1,ADCY8, CALM1:4xCa2+
PMID: 24071896, 7706305, 10075700, 22971080
Follows, from another pathway: Calcium binds calmodulin (in Inactivation, recovery and regulation of the phototransduction cascade)
Next: step 2

2. Calmodulin-activated adenylate cyclases ADCY1 and ADCY8 generate cAMP
Based on studies in rat neurons, Ca2+ influx through NMDA receptors in the post-synaptic neuron results in activation of adenylate cyclase (Chetkovich et al. 1991), which is mediated by binding of activated calmodulin (CALM1:4xCa2+) to adenylate cyclase (Chetkovich and Sweatt 1993). Two adenylate cyclase isoforms, ADCY1 (AC1) and ADCY8 (AC8), are activated by calmodulin and involved in NMDA receptor-mediated long term potentiation (LTP), which plays a role in learning and memory (Xia et al. 1991, Cali et al. 1994, Wong et al. 1999, Wei et al. 2002, Nicol et al. 2005, Conti et al. 2007). Activated ADCY1 and ADCY8 produce cAMP, which further activates PKA.
Reaction: ATP -> cAMP + PPi
Takes place in: cytosol
Catalyst: ADCY1,ADCY8:CALM1:4xCa2+ [plasma membrane], calcium- and calmodulin-responsive adenylate cyclase activity
Where:
  cAMP = 3',5'-cyclic AMP(1-)
PMID: 8163524, 15844169, 2001286, 7901336, 12441059, 1677768, 17335981, 10482244
Next: step 6

3. cAMP binds PKA tetramer
Protein kinase A (PKA) regulatory subunit isoforms differ in their tissue specificity and functional characteristics. The isoform activated in response to glucagon signaling is not known.
PKA kinase is a tetramer of two regulatory and two catalytic subunits. The regulatory subunits block the activity of the catalytic subunits.
cAMP binds the regulatory subunits, which leads to dissociation of the tetramer into two active dimers made up of a regulatory and a catalytic subunit.
Reaction: 4 cAMP + PKA tetramer -> PKA tetramer:4xcAMP
Takes place in: cytosol
Where:
  PKA tetramer = complex of 2 PKA regulatory subunit, 2 PRKACA,PRKACB,PRKACG
  PKA regulatory subunit = any of PRKAR1A, PRKAR1B, PRKAR2A, PRKAR2B
  PRKACA,PRKACB,PRKACG = any of PRKACA, PRKACB, PRKACG
  PKA tetramer:4xcAMP = complex of 4 cAMP, PKA tetramer
PMID: 16407073
Follows, from another pathway: ATP => 3',5'-cyclic AMP + diphosphate (in Vasopressin regulates renal water homeostasis via Aquaporins); Adenylate cyclase produces cAMP (in FCGR3A-mediated IL10 synthesis); Adenylate cyclase converts ATP to 3',5'-cyclic AMP (cAMP) and pyrophosphate (in ADORA2B mediated anti-inflammatory cytokines production)
Next: step 4

4. cAMP induces dissociation of inactive PKA tetramers
The protein kinase A (PKA) regulatory subunit isoforms differ in their tissue specificity and functional characteristics. The specific isoform activated in response to glucagon signaling is not known. The PKA kinase is a tetramer of two regulatory and two catalytic subunits. The regulatory subunits block the catalytic subunits. Binding of cAMP to the regulatory subunit triggers dissociation of the tetramer into two active dimers made up of a regulatory and a catalytic subunit.
Reaction: PKA tetramer:4xcAMP -> 2 PRKACA,PRKACB,PRKACG + cAMP:PKA regulatory subunit
Takes place in: cytosol
Catalyst: PKA tetramer:4xcAMP, cAMP binding (active unit: PKA regulatory subunit)
Where:
  cAMP:PKA regulatory subunit = complex of 2 PKA regulatory subunit, 4 cAMP
PMID: 16407073
Next: step 5
Leads on, in another pathway, to: hormone-sensitive lipase (HSL) + 2 ATP -> phosphorylated HSL + 2 ADP (in Triglyceride catabolism); Phosphorylation of Aquaporin-2 by Protein Kinase A (PKA) (in Vasopressin regulates renal water homeostasis via Aquaporins); PKA phosphorylates NOS3 (eNOS) on serine-633 (in High laminar flow shear stress activates signaling by PIEZO1 and PECAM1:CDH5:KDR in endothelial cells); Phosphorylation of pChREBP (Thr 653) at Ser(196) by PKA (in PKA-mediated phosphorylation of key metabolic factors); PKA tetramer:cAMP phosphorylates PF2K-Pase (in Regulation of glycolysis by fructose 2,6-bisphosphate metabolism)

5. PKA catalytic subunit translocates to the nucleus
When cAMP level rises, the PKA catalytic subunit (C subunit) released from the holoenzyme enters the nucleus by passive diffusion whereas termination of signaling to the nucleus involves an active mechanism. In the nucleus, the C subunit binds to the heat-stable protein kinase inhibitor (PKI), and this binding not only inactivates the C subunit but also by conformational change unveils a nuclear export signal in PKI which leads to export of the C-PKI complex from the nucleus.
Reaction: PRKACA,PRKACB,PRKACG [cytosol] -> PKA catalytic subunits [nucleoplasm]
Where:
  PKA catalytic subunits = any of PRKACA, PRKACB, PRKACG
Next: step 6
Leads on, in another pathway, to: Phosphorylation of ChREBP at Thr(653) by PKA (in PKA-mediated phosphorylation of key metabolic factors)

6. PKA phosphorylates CREB1
Protein kinase A (PKA) has two regulatory subunits and two catalytic subunits which are held together to form the holoenzyme and is activated upon binding of cAMP to the regulatory subunits. Once cAMP binds the regulatory subunits, the catalytic subunits are released to carry out phosphorylation of CREB1 at serine residue S133. Only the PKA catalytic subunit alpha, PRKACA, was directly demonstrated to phosphorylate CREB1 at S133, using recombinant mouse and rat proteins, respectively (Gonzalez and Montminy 1989). PKA catalytic subunits beta and gamma (PRKACB and PRKACG) are candidate CREB1 kinases based on indirect evidence and sequence similarity (Nagakura et al. 2002, Liang et al. 2007, James et al. 2009). PRKX is the catalytic subunit of the cAMP dependent protein kinase X, which shares the regulatory subunits and functional properties with the PKA. PRKX is highly expressed in the mouse fetal brain (Li et al. 2005) and is implicated in CREB1 phosphorylation through indirect evidence (Di Pasquale and Stacey 1998, Li et al. 2002).
Reaction: ATP + CREB1 -> ADP + p-S133-CREB1
Takes place in: nucleoplasm
Catalyst: PRKACA,(PRKACB,PRKACG,PRKX), protein serine/threonine kinase activity (EC 2.7.11.-)
Where:
  p-S133-CREB1: with O-phospho-L-serine at 133
  PRKACA,(PRKACB,PRKACG,PRKX) = any of PRKACA, PRKACB, PRKACG, PRKX
PMID: 15879576, 17908236, 12150772, 19244110, 2573431, 12082174, 9733829
Leads on, in another pathway, to: CREB1 binds IL-10 promoter (in FCGR3A-mediated IL10 synthesis); CREB binds IL6 promoter (in ADORA2B mediated anti-inflammatory cytokines production); Dimerization of p-S133-CREB1 (in NGF-stimulated transcription)

Genes (12): ADCY1, ADCY8, CALM1, CREB1, PRKACA, PRKACB, PRKACG, PRKAR1A, PRKAR1B, PRKAR2A, PRKAR2B, PRKX